Biosynthesis of oxepinamide D in Aspergillus ustus

Organism: Aspergillus ustus (NCBI taxon 40382)
Biosynthetic class: NRPS, Type I
Locus: JOMC01000058.1, positions 11073-34877
Annotation: completeness unknown, quality questionable.

Compounds
- oxepinamide D: C19H17N3O4, 351.1219 Da; SMILES C[C@@H]1C(=O)N[C@@](C2=NC3=C(C=CC=CO3)C(=O)N12)(CC4=CC=CC=C4)O; structure evidence: NMR [doi:10.1021/acs.orglett.1c00166]; Other (circular dichroism) [doi:10.1021/acs.orglett.1c00166]; Mass spectrometry [doi:10.1021/acs.orglett.1c00166]; database ids npatlas:NPA008926

Genes, in cluster order
- HK57_00501 (KIA75686.1; 459 aa, + strand): MAK1-like monooxygenase. predicted role: other
- HK57_00502 (KIA75687.1; 522 aa, - strand): hypothetical protein. predicted role: biosynthetic, additional; domains p450
- HK57_00503 (KIA75688.1; 3905 aa, + strand): nonribosomal peptide synthase. predicted role: biosynthetic; domain order AMP-binding - PCP - Condensation_DCL - AMP-binding - PP-binding - Epimerization - Condensation_DCL - AMP-binding - PCP - Condensation_DCL
- HK57_00504 (KIA75689.1; 442 aa, + strand): efflux pump antibiotic resistance protein. predicted role: transport

References: PMID 33656898, doi:10.1021/acs.orglett.1c00166